alpha-Ribazole (cpd03423) in ModelSEED biochemistry

formula C14H18N2O4, charge 0, mass 278.0; SMILES Cc1cc2ncn([C@H]3O[C@H](CO)[C@@H](O)[C@H]3O)c2cc1C; InChIKey HLRUKOJSWOKCPP-SYQHCUMBSA-N

Synonyms: 5,6-dimethyl-1-alpha-D-ribofuranosyl-1H-benzimidazole; N1-(alpha-D-Ribosyl)-5,6-dimethylbenzimidazole; N1-(alpha-D-ribosyl)-5,6-dimethylbenzimidazole

KEGG C05775; MetaCyc ALPHA-RIBAZOLE; ChEBI 10329; BiGG rdmbzi

Formed in:
- H2O + alpha-Ribazole 5'-phosphate => Phosphate + alpha-Ribazole (rxn03150, EC 3.1.3.73)
- alpha-Ribazole [outside] <=> alpha-Ribazole [inside] (rxn45366)
- H2O + Calomide <=> H+ + alpha-Ribazole + Adenosyl cobinamide phosphate (rxn58929)
- H2O [inside] + ATP [inside] + alpha-Ribazole [outside] => ADP [inside] + Phosphate [inside] + H+ [inside] + alpha-Ribazole [inside] (rxn59279)
Consumed in:
- ATP + GTP + Cobinamide + alpha-Ribazole <=> ADP + PPi + 2 H+ + GMP + Vitamin B12 (rxn03386)
- alpha-Ribazole + Adenosylcobinamide-GDP <=> 2 H+ + GMP + Calomide (rxn03538, EC 2.7.8.26)
- ATP + alpha-Ribazole <=> ADP + H+ + alpha-Ribazole 5'-phosphate (rxn41259)
- alpha-Ribazole + Adenosylcobinamide-GDP <=> 2 H+ + GMP + adenosylcob(III)alamin (rxn49027)